ift88 (ZFIN:ZDB-GENE-030131-574)
Organism: Danio rerio
Type: Gene Ontology causal activity model

Annotated activities:
- ift88 acts causally upstream of or within non-motile cilium assembly [PMID 15182712]
- ift88 acts causally upstream of or within inner ear receptor cell stereocilium organization [PMID 24626987]
- ift88 acts causally upstream of or within eye photoreceptor cell development [PMID 15182712]
- ift88 acts causally upstream of or within epithelial cilium movement involved in extracellular fluid movement [PMID 15790966]
- ift88 acts causally upstream of or within determination of left/right symmetry [PMID 16216239]
- ift88 acts causally upstream of or within cellular response to light stimulus [PMID 22485131]
- ift88 acts causally upstream of or within cilium assembly [PMID 19517571]
- ift88 acts causally upstream of or within gastrulation [PMID 22941275]
- ift88 acts causally upstream of or within proximal convoluted tubule development [PMID 19127979]
- ift88 acts causally upstream of or within regulation of apoptosis involved in tissue homeostasis [PMID 22485131]
- ift88 acts causally upstream of or within intraciliary transport [PMID 18492793]
- ift88 acts causally upstream of or within establishment of mitotic spindle orientation [PMID 24095732]
- ift88 acts causally upstream of or within positive regulation of smoothened signaling pathway [PMID 19700616]
- ift88 acts causally upstream of or within photoreceptor cell maintenance [PMID 15182712]
Other statements:
- ift88 (located in axoneme) [PMID 18304522]
- ift88 (located in ciliary basal body) [PMID 18304522]
- ift88 (located in cilium) [PMID 16216239]